Adh5, alcohol dehydrogenase 5 (class III), chi polypeptide (Mus musculus)
============================================================

Lipid-related gene in the LIPID MAPS Proteome Database (LMP000988). Gene ID 11532. UniProt P28474.

Synonyms: Adh-5; Adh3; GSNOR
Alternate names: alcohol dehydrogenase class-3; FDH; FALDH; ADH-B2; GSH-FDH; alcohol dehydrogenase 2; alcohol dehydrogenase B2; S-nitrosoglutathione reductase; alcohol dehydrogenase class-III; S-(hydroxymethyl)glutathione dehydrogenase; glutathione-dependent formaldehyde dehydrogenase
Map Location: 3 G3 3
EC Number: 1.1.1.1
Catalytic Activity: An alcohol + NAD(+) = an aldehyde or ketone + NADH.
Catalytic Activity: S-(hydroxymethyl)glutathione + NAD(P)(+) = S- formylglutathione + NAD(P)H.
Cofactor: Name=Zn(2+); Xref=ChEBI:CHEBI:29105; Evidence={ECO:0000250}; Note=Binds 2 Zn(2+) ions per subunit. {ECO:0000250};
Function: Class-III ADH is remarkably ineffective in oxidizing ethanol, but it readily catalyzes the oxidation of long-chain primary alcohols and the oxidation of S-(hydroxymethyl) glutathione.
Similarity: Belongs to the zinc-containing alcohol dehydrogenase family. Class-III subfamily. {ECO:0000305}.
Subcellular Location: Cytoplasm.
Subunit: Homodimer.
Tissue Specificity: Ubiquitous. {ECO:0000269 PubMed:7738026}.
KEGG pathways: Carbon metabolism; Chemical carcinogenesis; Degradation of aromatic compounds; Glycolysis / Gluconeogenesis
GO function: alcohol dehydrogenase (NAD) activity (IDA); fatty acid binding (IEA); formaldehyde dehydrogenase activity (IEA); protein homodimerization activity (IPI); S-(hydroxymethyl)glutathione dehydrogenase activity (IMP); zinc ion binding (IEA)
GO process: aging (IEA); ethanol catabolic process (IEA); ethanol oxidation (IEA); formaldehyde catabolic process (IMP); peptidyl-cysteine S-nitrosylation (IMP); positive regulation of blood pressure (IMP); respiratory system process (IMP); response to lipopolysaccharide (IMP); response to nitrosative stress (IMP); response to redox state (IEA); retinoid metabolic process (IMP)
GO component: extracellular vesicular exosome (IEA); mitochondrion (IDA); nucleus (IEA)
Domains: Alcohol dehydrogenase GroES-like; Alcohol dehydrogenase class III/S-(hydroxymethyl)glutathione dehydrogenase; Alcohol dehydrogenase superfamily, zinc-type; Alcohol dehydrogenase, C-terminal; Alcohol dehydrogenase, zinc-type, conserved site; GroES (chaperonin 10)-like; NAD(P)-binding domain